Relations of Homo sapiens TNFRSF11B in Comparative Toxicogenomics Database, through Pathway Commons
Pathway Commons computed the links between genes from records about chemicals. Many just mean that two genes share a chemical or a treatment in the cited papers.

TNFRSF11B has its expression controlled by EGF [PMID 24758408]; ESR1 [PMID 19059307]; ESR2 [PMID 19059307]; EZH2 [PMID 26424790]; IL1B; INS [PMID 28628672, 31016361]; NOG [PMID 27188386]; TNF [PMID 30096344].
TNFRSF11B has its state changed by ABCC1 [PMID 15593184, 27297967]; ABCC11 [PMID 15593184, 20718756]; ABCC2 [PMID 15593184, 15864128]; ABCC4 [PMID 15593184, 21483698]; ABCG2 [PMID 15593184, 17032904, 18829547, 19232821, 21971989]; AGL [PMID 19924377, 24700805]; AHR [PMID 8738555, 19924377]; ARID5B [PMID 15593184, 24712521]; DEK [PMID 19924377, 28558019]; ESR1 [PMID 19924377, 31520823]; FAM66C [PMID 19924377, 34418280]; FGF21 [PMID 15902306, 19924377]; G3BP1 [PMID 19924377, 35945655]; HNF1B [PMID 19924377, 32623698]; IGF1 [PMID 19924377, 29330302]; INS [PMID 3511099, 7956951, 8725009, 8895337, 9589670, 11162573 and 21 more]; KCND2 [PMID 19924377, 34418280]; LPL [PMID 19924377, 20628023]; MIR23B [PMID 19924377, 34418280]; MTHFR [PMID 15593184, 24241962]; NAT2 [PMID 19924377]; NR0B2 [PMID 19924377, 22062806]; NR1I2 [PMID 19924377, 24204015, 26616219]; NUPR1 [PMID 16822955, 19924377]; PKM [PMID 19924377, 22574221].
TNFRSF11B has its state changed by PON2 [PMID 16185677, 19924377]; PPARA [PMID 19924377, 20404010]; PPARG [PMID 19924377, 32623698]; RBP4 [PMID 19924377, 31228551]; RETN [PMID 14671216, 19924377]; RNASEL [PMID 19924377, 24651439]; SGK2 [PMID 19924377, 24204015]; SLC19A1 [PMID 15593184, 25078587]; SLC22A6 [PMID 15593184, 16098483, 27377006, 28890383]; SLC22A7 [PMID 12065749, 15593184, 15901346]; SLC22A8 [PMID 15593184, 16098483, 27377006, 28890383, 35019195]; SLC2A1 [PMID 19924377, 21265952, 23615963]; SLC46A1 [PMID 15593184, 21879757]; SLC5A1 [PMID 19924377, 23927891]; SLCO1A2 [PMID 15593184, 16702441]; SLCO1B1 [PMID 15593184, 24712521]; TNF [PMID 7956951, 19924377, 20943792]; YWHAZ [PMID 19924377, 35945655].
TNFRSF11B is affected by 17beta-estradiol [PMID 14699072, 15713688, 16202921, 17404688, 19619570, 20660070 and 6 more]; 17beta-hydroxy-5alpha-androstan-3-one [PMID 17189957]; 2,2',4,4',5,5'-hexachlorobiphenyl [PMID 22262711]; 2,3,7,8-tetrachlorodibenzodioxine [PMID 15972635, 19619570, 19684285, 21570461, 22262711, 28351761 and 2 more]; 3,3',4,4',5-pentachlorobiphenyl [PMID 22262711, 28351761, 34256052]; 3-chloropropane-1,2-diol [PMID 28070108]; 3-isobutyl-1-methyl-7H-xanthine [PMID 28628672, 31016361]; 5-fluorouracil [PMID 16557594]; Arsenic Trioxide [PMID 17530438]; Butylbenzyl phthalate [PMID 31016361]; Butylparaben [PMID 31016361]; CGP 52608 [PMID 28238834]; Chitosamine [PMID 17996099]; Glucosamine [PMID 17996099]; Glucose [PMID 19924377]; Glyphosate [PMID 31874349]; L-ascorbic acid [PMID 17664058, 26424790]; O-methyleugenol [PMID 32234424]; Phosphorus [PMID 17715259]; Resveratrol [PMID 24771768]; SB 203580 [PMID 20660070, 22727857]; U0126 [PMID 20660070]; all-trans-retinoic acid [PMID 21934132]; aripiprazole [PMID 31476115]; arsenite(3-) [PMID 31646340].
TNFRSF11B is affected by avobenzone [PMID 31016361]; benzo[a]pyrene [PMID 22228805, 27901495, 28351761]; bis(2-chloroethyl) sulfide [PMID 33491125]; bis(2-ethylhexyl) phthalate [PMID 31016361]; bisphenol A [PMID 24066056, 27685785, 28628672, 29718440, 30816183, 31016361 and 3 more]; bisphenol F [PMID 28628672]; cadmium atom [PMID 31646340]; calciol [PMID 17996099]; cannabidiol [PMID 27932991, 31250491]; cannabinoid [PMID 31250491]; carbamazepine [PMID 25979313]; carmustine [PMID 15980968]; celecoxib [PMID 19327236]; chondroitin sulfate [PMID 17996099]; clothianidin [PMID 31626844]; crocidolite asbestos [PMID 25757056]; cycloheximide [PMID 19684285]; cyclosporin A [PMID 20106945, 21865292, 27989131]; daidzein [PMID 27576059]; dexamethasone [PMID 11855844, 24116280, 26424790, 27387537, 28363435, 28628672 and 2 more]; dioxygen [PMID 20660070]; disodium selenite [PMID 18175754]; dorsomorphin [PMID 27188386]; doxorubicin [PMID 29803840, 30031762, 36227756]; entinostat [PMID 26272509].
TNFRSF11B is affected by estrogen [PMID 16005483]; ethylparaben [PMID 37690743]; fenofibrate [PMID 25572481]; fluoride salt [PMID 20709135]; flutamide [PMID 17189957]; fonofos [PMID 22847954]; fulvestrant [PMID 24771768, 27576059, 31601247, 31646340]; gadolinium trichloride [PMID 21605080]; gemcitabine [PMID 17039268]; genistein [PMID 11459812, 15256057]; glycerol 2-phosphate [PMID 26424790]; hydrogen peroxide [PMID 20044591, 33491125]; indometacin [PMID 28628672]; levonorgestrel [PMID 16114553]; lipopolysaccharide; menadione [PMID 19675304]; methotrexate [PMID 15593184]; methylmercury chloride [PMID 28001369]; nickel atom [PMID 24768652, 25583101]; ospemifene [PMID 17420779]; ozagrel [PMID 18264100]; ozone [PMID 31476115]; pamidronate [PMID 11855844]; panobinostat [PMID 26272509, 27188386]; paracetamol [PMID 21420995, 26690555, 29067470].
TNFRSF11B is affected by paraquat [PMID 18836921]; parathion [PMID 22847954]; paricalcitol [PMID 17715259]; perfluorononanoic acid [PMID 32588087]; perfluorooctane-1-sulfonic acid [PMID 30738844, 32588087]; phenylmercury acetate [PMID 26272509, 27188386]; pioglitazone [PMID 31016361]; poly(ethylene) [PMID 15046894, 15585240]; potassium chromate [PMID 22714537]; progesterone [PMID 17404688, 20660070]; pyrethrins [PMID 35321623]; quercetin [PMID 15309432]; raloxifene hydrochloride [PMID 15713688, 16005483, 16787719, 17420779, 19059307, 19429434 and 1 more]; rotenone [PMID 17651460, 28374803]; silicon dioxide [PMID 23806026, 25895662]; silver molecular entity [PMID 30096344]; simvastatin [PMID 21431270]; sodium arsenite [PMID 34032870, 37682722]; sodium fluoride [PMID 26339601]; sulfasalazine [PMID 15593184]; sunitinib [PMID 31533062]; tamoxifen [PMID 17420779, 19059307]; terbufos [PMID 22847954]; titanium atom [PMID 18449944]; tributylstannane [PMID 31016361].
TNFRSF11B is affected by trichostatin A [PMID 24935251, 26272509, 27188386]; triclosan [PMID 20507366]; troglitazone [PMID 16813520, 25572481]; valproic acid [PMID 23179753, 24383497, 24935251, 25192806, 25979313, 29154799 and 1 more]; vorinostat [PMID 26272509, 27188386]; zoledronic acid [PMID 11855844, 14753746, 16121404, 17041912, 18980195, 19036117 and 1 more].
TNFRSF11B is in a complex with RORA.